Organism: Homo sapiens

Regulation collected from pathway and interaction resources:
FGFR1 (Fibroblast growth factor receptor 1) inhibits [this gene product] [PhosphoSite, SIGNOR, Sparser, iPTMnet; PMID 24962578, 24486017]
ABL1 (Tyrosine-protein kinase ABL1) inhibits [this gene product] [SIGNOR; PMID 24962578]
ACAT1 (Acetyl-CoA acetyltransferase, mitochondrial) inhibits [this gene product] [SIGNOR; PMID 34289383]
EGFR (Epidermal growth factor receptor) acts on [this gene product] [PhosphoSite, Sparser, iPTMnet; PMID 24486017]
JAK2 (Tyrosine-protein kinase JAK2) inhibits [this gene product] [SIGNOR; PMID 24962578]
PRKCD (Protein kinase C delta type) acts on [this gene product] [HPRD, PhosphoPoint; PMID 11577086]
FOXP3 (Forkhead box protein P3) regulates transcription of [this gene product] [HTRIdb; PMID 20554955]
Phosphorylation at Tyr94 by FGFR1 [PhosphoSite, SIGNOR; PMID 24962578]; JAK2 [SIGNOR; PMID 24962578]; ABL1 [SIGNOR; PMID 24962578]
Phosphorylation at Tyr381 by FGFR1 [PhosphoSite, Sparser; PMID 24486017]; EGFR [PhosphoSite, Sparser; PMID 24486017]

Intercellular roles and location: intracellular

Target: PDP1
Identifier: Q9P0J1
Protein name: [Pyruvate dehydrogenase [acetyl-transferring]]-phosphatase 1, mitochondrial